A drug

Properties
  Formula: C10H12ClNO2
  Exact mass: 213.0557
  Mol weight: 213.66

Efficacy
  Muscle relaxant, GABA-B receptor agonist

Targets
  GABBR

Pathways of the targets
  cAMP signaling pathway (hsa04024)
  Neuroactive ligand-receptor interaction (hsa04080)
  GABAergic synapse (hsa04727)

Class
  Neuropsychiatric agent
  DG01565  GABA-B receptor agonist

The drug described above: Arbaclofen (USAN)
KEGG drug D09791

Classification
  Drug groups > Neuropsychiatric agent > DG01565  GABA-B receptor agonist > DG01354  Arbaclofen
  Target-based classification of drugs > G Protein-coupled receptors > Metabotropic glutamate receptor family > GABA (metabotropic) > GABBR
  Prodrugs [br08324.html]

Comment
  Treatment of fragile X syndrome and autism
  Same as: C21605
  Chemical structure group: DG01354

Cross-references
  CAS: 69308-37-8
  PubChem: 124490531
  ChEBI: 190735
  PDB-CCD: 2C0[PDBj]
  LigandBox: D09791
